Activation, SREBP-1c
Key event 264, AOP-Wiki

Level of organisation: Molecular
Cell type: hepatocyte
Component: process SREBP signaling pathway (GO:0032933), object sterol regulatory element-binding protein 1 (PR:000015611), action increased
Upstream events: Activation, LXR
Downstream events: Synthesis, De Novo Fatty Acid (FA)

Part of:
- LXR activation leading to hepatic steatosis (AOP 34, as key event)

How it works:
An increase on the mRNA of the SREBP-1c is responsible for an increase of the mRNA of lipogenic enzymes like acetyl-CoA carboxylase (ACC) and fatty acid synthase (FAS) (Foretz et al. 1999, Foretz et al. 2000). This finding is demonstrated from the absence of triglyceride accumulation on SREBP-1c (-/-) mice [1], [2], [3], [4].
However there is evidence that this effect is not induced in the embryonic state indicating a different role of the SREBP-1c between embryonic and adult life [5]. It is also suggested that for lipogenic genes, SREBP-1c acts together with ChREBP [6]. In addition, in STZ diabetic mice, adenovirus-mediated over-expression of SREBP-1c in the liver resulted in an increase of lipogenic enzyme expression with an increase of the triglyceride hepatic content and a marked decrease in the hyperglycaemia of diabetic mice mimicking perfectly the effect of an insulin injection [7].
Finally there are a number of studies that demonstrated that SREBP-1c is essential for glucokinase (GK) expression and that it is a mediator of insulin action [8], [9].

References:
- ↑ Liang et al. 2002
- ↑ Schultz et al. 2000
- ↑ Horton et al. 2002
- ↑ Shimano et al. 1999
- ↑ Liang et al. 2002
- ↑ Ishii et al. 2004
- ↑ Bécard et al. 2001
- ↑ Ferre 2007
- ↑ Fleischmann 1999